Automatic matches of the figure's words to Homo sapiens gene names (unchecked): IRS1, BCR, KEAP1, UCP1, UCP2

Caption: The molecular mechanisms underlying the physiological and pharmacological effects of 5-ALA (in the presence of Fe2+)The green line indicates positive regulation, the red line indicates inhibition, the dashed line represents indirect effects. 5-ALA reveals an anti-inflammatory effect by inhibiting the NF-κB signaling pathway through IKK and activating PPARγ signaling (via PGC1α). Its impact on pro-oxidant cascades is mitigated by its ability to induce the Nrf2/ARE signaling pathway and PPARγ. Enhanced Nrf2-dependent synthesis of HO-1 leads to the production of heme-derived reaction products (CO, ferrous iron, biliverdin, and bilirubin), which may contribute to cytoprotection through antioxidant and immunomodulatory effects. Additionally, 5-ALA, whether imported into the mitochondrion exogenously (possibly via transport proteins like SLC25A38) or endogenously produced, regulates the expression of mitochondrial proteins (COXIV, UCP1, and UCP2), promoting mitochondrial biogenesis and activating oxidative phosphorylation. The increase in SREBP-1c expression driven by 5-ALA enhances the biosynthesis of fatty acids and triglycerides; however, it is subject to inhibitory control by another target of 5-ALA, AMPK. Furthermore, AMPK activates UCP1 and UCP2 via PGC1α. The decrease in mitochondrial membrane potential (ΔΨ) due to UCP2 may reduce the potential for ROS/RNS formation in mitochondria: this occurs by decreasing the efficiency of electron transport, which reduces the likelihood of free radical formation. By increasing the expression of GLUT1 and GLUT2, 5-ALA enhances the cellular uptake of glucose. Once inside the cell, glucose can undergo glycolysis, a metabolic process that generates ATP. This promotes glucose uptake and utilization, supporting the energy requirements of the cell, thus ensuring proper cellular function and metabolism. Abbreviations: ABCB10, ATP-binding cassette subfamily B member 10; 5-ALA, 5-aminolevulinic acid; AMPK, adenosine monophosphate-activated protein kinase; ARE, antioxidant response element; BCR, B cell receptor; COXIV, cytochrome c oxidase subunit IV; GLUT1, glucose transporter 1; GLUT2, glucose transporter 2; HO-1, heme oxygenase-1; IκB, NF-κB inhibitory protein; IKK, IκB kinase; IRS-1, insulin receptor substrate 1; Keap1, Kelch-like ECH-associated protein 1; L˙, lipid radical; NF-κB, nuclear factor κB; Nrf2, nuclear factor erythroid 2-related factor 2; P, phosphorylation; PEPT1, peptide transporter 1; PEPT2, peptide transporter 2; PGC1α, peroxisome proliferator-activated receptor γ coactivator 1α; PPARγ, peroxisome proliferator-activated receptor γ; ROS, reactive oxygen species; RNS, reactive nitrogen species; SLC25A38, solute carrier family 25 member 38; SRE, sterol regulatory element; SREBP-1c, sterol regulatory element-binding protein 1c; TAK1, transforming growth factor-β-activated kinase; TCA, tricarboxylic acid; TCR, T cell receptor; TLRs, Toll-like receptors; TNFR, tumor necrosis factor receptor; Ub, ubiquitination; UCP1, uncoupling protein 1; UCP 2, uncoupling protein 2
Paper: Therapeutic potential of 5-aminolevulinic acid in metabolic disorders: Current insights and future directions. Olexandr Kuryata, et al. iScience. 2024 Dec 20;27(12). PMC11667047, F2
Pathway figure: Molecular mechanisms underlying the physiological and pharmacological effects of 5-ALA (in the presence of Fe2+)The green line indicates positive regulation, the red line indicates inhibition, the dashed line represents indirect effects
